Putative major cardioprotective signal transduction cascades downstream of cGMP-dependent protein kinase (PKG)
Cyclic GMP and protein kinase-G in myocardial ischaemia-reperfusion: opportunities and obstacles for survival signaling. D S Burley, et al. Br J Pharmacol. 2007 Nov;152(6):855-869. PMC2078226, F2

Putative major cardioprotective signal transduction cascades downstream of cGMP-dependent protein kinase (PKG). This general schematic integrates, in simplified form, major strands of evidence from studies in which acute protection (enhanced cell survival or infarct size limitation) has been assessed. These mechanisms may not be relevant to protection against arrhythmia development and they have not been comprehensively explored in delayed protection. A major determinant of the mode and extent of cell death is proposed to be opening of the mitochondrial permeability transition pore (mPTP) in early reperfusion. Both classical preconditioning and postconditioning, and pharmacological interventions that mimic these protective interventions, are postulated to inhibit transition pore opening at reperfusion. The cyclic guanosine 3′,5′-monophosphate/cGMP-dependent protein kinase (cGMP/PKG) pathway may influence transition pore opening indirectly in several ways. Activated-PKG phosphorylates multiple proteins associated with intracellular Ca2+ handling, including phospholamban and the L-type Ca2+ channel, attenuating intracellular Ca2+ load. The decrease in Ca2+ overload may be further enhanced by reduced production of reactive oxygen species (ROS) at reperfusion by unknown mechanisms in the protected myocardium. PKG also signals, via protein kinase C (PKC)-ɛ, to cause opening of the mitochondrial KATP channel (mKATP) leading to ROS generation. ROS act as signalling intermediates, activating distal kinases including p42/p44 mitogen-activated protein kinase (MAPK) and PKC-ɛ. Other kinases may be phosphorylated downstream of p42/p44 MAPK and PKC. It is noteworthy that nitric oxide (NO) may also directly inhibit mPTP opening and may also inhibit the electron transport chain (ETC) by mechanisms that are independent of soluble guanylate cyclase (sGC) activation and cyclic guanosine 3′,5′-monophosphate (cGMP) accumulation.

Candidate Homo sapiens genes, from OCR of the figure and alias matching: PRKG1, PRKCE, PSMC6, CDKL1, CDK20, NUP43, H3P30, MAPK1, MAPK3, MAPK11, MAPK12, MAPK13, MAPK14, MAPK8, MAPK9, MAPK10, GTF2H2, IFI44, WDR77, H3P33
